Protein folding (SBML model, repository LucaSforza/sbml2sim) (part 1 of 2)

Organism: Homo sapiens
Publication: PMID 18395510, PMID 15519848, PMID 15459659
Annotated as: Reactome R-HSA-391251, GO:0051084

Due to the crowded envirnoment within the cell, many proteins must interact with molecular chaperones to attain their native conformation (reviewed in Young et al., 2004). Chaperones recognize and associate with proteins in their non-native state and facilitate their folding by stabilizing the conformation of productive folding intermediates. Chaperones that take part broadly in de novo protein folding, such as the Hsp70s and the chaperonins, facilitate the folding process through cycles of substrate binding and release regulated by their ATPase activity (see Young et al., 2004; Spiess et al., 2004; Bigotti and Clarke, 2008).

Compartments: cytosol GO:0005829; plasma membrane GO:0005886

Species
- Partially folded G-protein beta subunit:CCT/TRiC:ADP [cytosol] [cytosol]: symbol species_8850538; Reactome R-HSA-8850538; UniProt P17987 TCP1; UniProt P78371 CCT2; UniProt P16520 GNB3; UniProt Q9HAV0 GNB4; UniProt Q92526 CCT6B; UniProt Q99832 CCT7; CHEBI:456216. Derived from a Reactome Complex. Here is Reactomes nested structure for this complex: (P17987, P78371, P16520, Q9HAV0, Q92526, Q99832, 8x456216, P49368, O14775, P48643, P62873, P50991, P40227, P50990, P62879). Reactome uses a nested structure for complexes, which cannot be fully represented in SBML Level 3 Version 1 core
- TBCB [cytosol] [cytosol]: symbol species_379546; UniProt Q99426 TBCB; Reactome R-HSA-379546. Derived from a Reactome EntityWithAccessionedSequence. This is a protein
- G-protein heterotrimer [plasma membrane] [plasma membrane]: symbol species_8850568; Reactome R-HSA-8850568; UniProt P61952 GNG11; UniProt O60262 GNG7; UniProt P29992 GNA11; UniProt P50148 GNAQ; UniProt P30679 GNA15; UniProt P50150 GNG4; UniProt P63218 GNG5. Derived from a Reactome Complex. Here is Reactomes nested structure for this complex: (P61952, O60262, P29992, P50148, P30679, P50150, P63218, P16520, Q9HAV0, P50151, O14610, O95837, P63211, Q9UK08, P62873, Q9P2W3, P63215, P59768, P62879, Q9UBI6). Reactome uses a nested structure for complexes, which cannot be fully represented in SBML Level 3 Version 1 core
- beta-tubulin:GTP:Cofactor D:alpha-tubulin:GTP:Cofactor E : Cofactor C [cytosol] [cytosol]: symbol species_391240; Reactome R-HSA-391240; UniProt P68363 TUBA1B; UniProt Q9BVA1 TUBB2B; UniProt Q13885 TUBB2A; UniProt Q9H4B7 TUBB1; UniProt Q15814 TBCC; UniProt Q9BTW9 TBCD; UniProt Q9BUF5 TUBB6. Derived from a Reactome Complex. Here is Reactomes nested structure for this complex: (P68363, Q9BVA1, Q13885, Q9H4B7, Q15814, Q9BTW9, Q9BUF5, P0DPH8, Q9H853, Q13509, 2x37565, Q9BQE3, Q15813, P0DPH7, P68371, P68366, Q9NY65, Q71U36, P04350, Q6PEY2, A6NHL2). Reactome uses a nested structure for complexes, which cannot be fully represented in SBML Level 3 Version 1 core
- G-protein alpha (q/11/14/15) [plasma membrane] [plasma membrane]: symbol species_167413; Reactome R-HSA-167413; UniProt O95837 GNA14; UniProt P29992 GNA11; UniProt P50148 GNAQ; UniProt P30679 GNA15; Reactome R-MMU-167413; Reactome R-RNO-167413; Reactome R-CFA-167413. Derived from a Reactome DefinedSet. This is a list of alternative entities, any of which can perform the given function
- alpha-beta heterodimer [cytosol] [cytosol]: symbol species_391248; Reactome R-HSA-391248; UniProt P68363 TUBA1B; UniProt Q9BVA1 TUBB2B; UniProt Q13885 TUBB2A; UniProt Q9H4B7 TUBB1; UniProt Q9BUF5 TUBB6; UniProt P0DPH8 TUBA3D; UniProt Q13509 TUBB3. Derived from a Reactome Complex. Here is Reactomes nested structure for this complex: (P68363, Q9BVA1, Q13885, Q9H4B7, Q9BUF5, P0DPH8, Q13509, Q9H853, 2x37565, Q9BQE3, P0DPH7, P68371, P68366, Q9NY65, P04350, Q71U36, Q6PEY2, A6NHL2). Reactome uses a nested structure for complexes, which cannot be fully represented in SBML Level 3 Version 1 core
- unfolded CCT/TRiC substrate candidates [cytosol] [cytosol]: symbol species_391287; Reactome R-HSA-391287; UniProt Q9BVG8 KIFC3; UniProt Q9NRD1 FBXO6; UniProt O96020 CCNE2; UniProt Q5XUX1 FBXW9; UniProt Q969U6 FBXW5; UniProt P04637 TP53; UniProt P57775 FBXW4. Derived from a Reactome CandidateSet. A list of entities, one or more of which might perform the given function
- p-S18,S19,S20,S25-PDCL:Partially folded G-protein beta 1-4:CCT/TRiC:ADP [cytosol] [cytosol]: symbol species_8850544; Reactome R-HSA-8850544; UniProt P17987 TCP1; UniProt P78371 CCT2; UniProt P16520 GNB3; UniProt Q9HAV0 GNB4; UniProt Q92526 CCT6B; UniProt Q99832 CCT7; CHEBI:456216. Derived from a Reactome Complex. Here is Reactomes nested structure for this complex: (P17987, P78371, P16520, Q9HAV0, Q92526, Q99832, 8x456216, P49368, P48643, P62873, P50991, P40227, P50990, P62879, Q13371). Reactome uses a nested structure for complexes, which cannot be fully represented in SBML Level 3 Version 1 core
- ADP [cytosol] [cytosol]: symbol species_29370; CHEBI:456216; Reactome R-ALL-29370. Derived from a Reactome SimpleEntity. This is a small compound
- Cofactor B:GTP-alpha tubulin [cytosol] [cytosol]: symbol species_391241; Reactome R-HSA-391241; UniProt Q9H853 TUBA4B; CHEBI:37565; UniProt Q9BQE3 TUBA1C; UniProt P0DPH7 TUBA3C; UniProt P68363 TUBA1B; UniProt Q99426 TBCB; UniProt P68366 TUBA4A. Derived from a Reactome Complex. Here is Reactomes nested structure for this complex: (Q9H853, 37565, Q9BQE3, P0DPH7, P68363, Q99426, P68366, Q9NY65, Q71U36, Q6PEY2, P0DPH8, A6NHL2). Reactome uses a nested structure for complexes, which cannot be fully represented in SBML Level 3 Version 1 core
- tubulin-GTP folding intermediate [cytosol] [cytosol]: symbol species_390457; Reactome R-HSA-390457; UniProt P68363 TUBA1B; UniProt Q9BVA1 TUBB2B; UniProt Q13885 TUBB2A; UniProt Q9H4B7 TUBB1; UniProt Q9BUF5 TUBB6; UniProt P0DPH8 TUBA3D; UniProt Q9H853 TUBA4B. Derived from a Reactome Complex. Here is Reactomes nested structure for this complex: (P68363, Q9BVA1, Q13885, Q9H4B7, Q9BUF5, P0DPH8, Q9H853, Q13509, 37565, Q9BQE3, P0DPH7, P68371, P68366, Q9NY65, Q71U36, P04350, Q6PEY2, A6NHL2). Reactome uses a nested structure for complexes, which cannot be fully represented in SBML Level 3 Version 1 core
- TBCA [cytosol] [cytosol]: symbol species_379538; UniProt O75347 TBCA; Reactome R-HSA-379538. Derived from a Reactome EntityWithAccessionedSequence. This is a protein
- unfolded actin/tubulin [cytosol] [cytosol]: symbol species_390445; Reactome R-HSA-390445; UniProt Q13509 TUBB3; UniProt Q9BQE3 TUBA1C; UniProt P0DPH7 TUBA3C; UniProt Q9BVA1 TUBB2B; UniProt Q13885 TUBB2A; UniProt Q9H4B7 TUBB1; UniProt P68371 TUBB4B. Derived from a Reactome DefinedSet. This is a list of alternative entities, any of which can perform the given function
- TBCE [cytosol] [cytosol]: symbol species_379539; UniProt Q15813 TBCE; Reactome R-HSA-379539. Derived from a Reactome EntityWithAccessionedSequence. This is a protein
- ARL2 [cytosol] [cytosol]: symbol species_5216230; UniProt P36404 ARL2; Reactome R-HSA-5216230; Reactome R-MMU-5216230; Reactome R-RNO-5216230; Reactome R-CFA-5216230; Reactome R-BTA-5216230; Reactome R-SSC-5216230; Reactome R-DRE-5216230. Derived from a Reactome EntityWithAccessionedSequence. This is a protein
- actin/tubulin-bound CCT/TRiC:ADP [cytosol] [cytosol]: symbol species_390495; Reactome R-HSA-390495; UniProt Q9BVA1 TUBB2B; UniProt Q13885 TUBB2A; UniProt Q9H4B7 TUBB1; UniProt P17987 TCP1; UniProt P78371 CCT2; UniProt Q9BUF5 TUBB6; UniProt P0DPH8 TUBA3D. Derived from a Reactome Complex. Here is Reactomes nested structure for this complex: (Q9BVA1, Q13885, Q9H4B7, P17987, P78371, Q9BUF5, P0DPH8, P60709, Q13509, Q92526, Q99832, Q9BQE3, P0DPH7, 8x456216, P49368, P48643, P50991, P68371, P68366, P40227, P50990, P04350, Q71U36). Reactome uses a nested structure for complexes, which cannot be fully represented in SBML Level 3 Version 1 core
- Prefoldin [cytosol] [cytosol]: symbol species_390452; Reactome R-HSA-390452; UniProt Q9UHV9 PFDN2; UniProt P61758 VBP1; UniProt Q9NQP4 PFDN4; UniProt Q99471 PFDN5; UniProt O15212 PFDN6; UniProt O60925 PFDN1. Derived from a Reactome Complex. Here is Reactomes nested structure for this complex: (Q9UHV9, P61758, Q9NQP4, Q99471, O15212, O60925). Reactome uses a nested structure for complexes, which cannot be fully represented in SBML Level 3 Version 1 core
- CCT/TRiC:ATP:actin [cytosol] [cytosol]: symbol species_390499; Reactome R-HSA-390499; UniProt Q92526 CCT6B; UniProt Q99832 CCT7; UniProt P49368 CCT3; UniProt P48643 CCT5; UniProt P50991 CCT4; UniProt P17987 TCP1; UniProt P78371 CCT2. Derived from a Reactome Complex. Here is Reactomes nested structure for this complex: (Q92526, Q99832, P49368, P48643, P50991, P17987, P78371, P40227, P50990, 8x30616, P60709). Reactome uses a nested structure for complexes, which cannot be fully represented in SBML Level 3 Version 1 core
- p-S18,S19,S20,S25-PDCL:Partially folded GNB5:CCT/TRiC:ADP [cytosol] [cytosol]: symbol species_8850528; Reactome R-HSA-8850528; UniProt Q92526 CCT6B; UniProt Q99832 CCT7; CHEBI:456216; UniProt P49368 CCT3; UniProt O14775 GNB5; UniProt P48643 CCT5; UniProt P50991 CCT4. Derived from a Reactome Complex. Here is Reactomes nested structure for this complex: (Q92526, Q99832, 8x456216, P49368, O14775, P48643, P50991, P17987, P78371, P40227, P50990, Q13371). Reactome uses a nested structure for complexes, which cannot be fully represented in SBML Level 3 Version 1 core
- p-S18,S19,S20,S25-PDCL:Partially folded G-protein beta subunit:CCT/TRiC:ADP [cytosol] [cytosol]: symbol species_6814234; Reactome R-HSA-6814234; UniProt P17987 TCP1; UniProt P78371 CCT2; UniProt P16520 GNB3; UniProt Q9HAV0 GNB4; UniProt Q92526 CCT6B; UniProt Q99832 CCT7; CHEBI:456216. Derived from a Reactome Complex. Here is Reactomes nested structure for this complex: (P17987, P78371, P16520, Q9HAV0, Q92526, Q99832, 8x456216, P49368, O14775, P48643, P62873, P50991, P40227, P50990, P62879, Q13371). Reactome uses a nested structure for complexes, which cannot be fully represented in SBML Level 3 Version 1 core
- CCT/TRiC:substrate complex [cytosol] [cytosol]: symbol species_390481; Reactome R-HSA-390481; UniProt Q9BVG8 KIFC3; UniProt Q9NRD1 FBXO6; UniProt O96020 CCNE2; UniProt Q5XUX1 FBXW9; UniProt P78371 CCT2; UniProt Q969U6 FBXW5; UniProt P04637 TP53. Derived from a Reactome Complex. Here is Reactomes nested structure for this complex: (Q9BVG8, Q9NRD1, O96020, Q5XUX1, P78371, Q969U6, P04637, P57775, P61962, P40763, Q86WA8, 8x456216, P48643, Q969H0, P40227, Q9Y2T2, Q9BUR4, Q9Y6D5, O95302, O14556, Q5XX13, P17987, Q9UKT8, P04062, Q15477, P24864, Q92526, Q99832, O15379, Q9H0D6, P49368, O00567, Q9UKT7, Q9UKT5, P50991, Q9H1H9, P50990, P51784, Q9UKA1). Reactome uses a nested structure for complexes, which cannot be fully represented in SBML Level 3 Version 1 core
- CCT/TRiC:ATP:unfolded tubulin complex [cytosol] [cytosol]: symbol species_390446; Reactome R-HSA-390446; UniProt Q9BVA1 TUBB2B; UniProt Q9H4B7 TUBB1; UniProt P78371 CCT2; CHEBI:30616; UniProt P0DPH8 TUBA3D; UniProt Q13509 TUBB3; UniProt Q9H853 TUBA4B. Derived from a Reactome Complex. Here is Reactomes nested structure for this complex: (Q9BVA1, Q9H4B7, P78371, 8x30616, P0DPH8, Q13509, Q9H853, P48643, P40227, P68366, Q6PEY2, P68363, Q13885, P17987, Q9BUF5, Q92526, Q99832, Q9BQE3, P0DPH7, P49368, P50991, P68371, P50990, Q9NY65, P04350, Q71U36, A6NHL2). Reactome uses a nested structure for complexes, which cannot be fully represented in SBML Level 3 Version 1 core
- GTP [cytosol] [cytosol]: symbol species_29438; CHEBI:37565; Reactome R-ALL-29438. Derived from a Reactome SimpleEntity. This is a small compound
- Cofactor D:GTP:beta tubulin [cytosol] [cytosol]: symbol species_391245; Reactome R-HSA-391245; UniProt Q13509 TUBB3; CHEBI:37565; UniProt Q9BVA1 TUBB2B; UniProt Q13885 TUBB2A; UniProt Q9H4B7 TUBB1; UniProt P68371 TUBB4B; UniProt Q9BTW9 TBCD. Derived from a Reactome Complex. Here is Reactomes nested structure for this complex: (Q13509, 37565, Q9BVA1, Q13885, Q9H4B7, P68371, Q9BTW9, P04350, Q9BUF5). Reactome uses a nested structure for complexes, which cannot be fully represented in SBML Level 3 Version 1 core
- GNB5:CCT/TRiC:ADP [cytosol] [cytosol]: symbol species_8850533; Reactome R-HSA-8850533; UniProt Q92526 CCT6B; UniProt Q99832 CCT7; CHEBI:456216; UniProt P49368 CCT3; UniProt O14775 GNB5; UniProt P48643 CCT5; UniProt P50991 CCT4. Derived from a Reactome Complex. Here is Reactomes nested structure for this complex: (Q92526, Q99832, 8x456216, P49368, O14775, P48643, P50991, P17987, P78371, P40227, P50990). Reactome uses a nested structure for complexes, which cannot be fully represented in SBML Level 3 Version 1 core
- beta tubulin:GTP: Cofactor D:alpha tubulin:GTP:Cofactor E [cytosol] [cytosol]: symbol species_391236; Reactome R-HSA-391236; UniProt P68363 TUBA1B; UniProt Q9BVA1 TUBB2B; UniProt Q13885 TUBB2A; UniProt Q9H4B7 TUBB1; UniProt Q9BTW9 TBCD; UniProt Q9BUF5 TUBB6; UniProt P0DPH8 TUBA3D. Derived from a Reactome Complex. Here is Reactomes nested structure for this complex: (P68363, Q9BVA1, Q13885, Q9H4B7, Q9BTW9, Q9BUF5, P0DPH8, Q9H853, Q13509, 2x37565, Q9BQE3, Q15813, P0DPH7, P68371, P68366, Q9NY65, Q71U36, P04350, Q6PEY2, A6NHL2). Reactome uses a nested structure for complexes, which cannot be fully represented in SBML Level 3 Version 1 core
- GNB5:(RGS7,RGS9,(RGS6,RGS11)) [plasma membrane] [plasma membrane]: symbol species_8850535; Reactome R-HSA-8850535; UniProt P49758 RGS6; UniProt O14775 GNB5; UniProt P49802 RGS7; UniProt O75916 RGS9; UniProt O94810 RGS11; Reactome R-MMU-8850535; Reactome R-RNO-8850535. Derived from a Reactome Complex. Here is Reactomes nested structure for this complex: (P49758, O14775, P49802, O75916, O94810). Reactome uses a nested structure for complexes, which cannot be fully represented in SBML Level 3 Version 1 core
- CCT/TRiC:ADP:actin [cytosol] [cytosol]: symbol species_390476; Reactome R-HSA-390476; UniProt Q92526 CCT6B; UniProt Q99832 CCT7; CHEBI:456216; UniProt P49368 CCT3; UniProt P48643 CCT5; UniProt P50991 CCT4; UniProt P17987 TCP1. Derived from a Reactome Complex. Here is Reactomes nested structure for this complex: (Q92526, Q99832, 8x456216, P49368, P48643, P50991, P17987, P78371, P40227, P50990, P60709). Reactome uses a nested structure for complexes, which cannot be fully represented in SBML Level 3 Version 1 core
- CCT/TRiC:ADP:non-native tubulin [cytosol] [cytosol]: symbol species_390501; Reactome R-HSA-390501; UniProt Q9BVA1 TUBB2B; UniProt Q9H4B7 TUBB1; UniProt P78371 CCT2; UniProt P0DPH8 TUBA3D; UniProt Q13509 TUBB3; UniProt Q9H853 TUBA4B; CHEBI:456216. Derived from a Reactome Complex. Here is Reactomes nested structure for this complex: (Q9BVA1, Q9H4B7, P78371, P0DPH8, Q13509, Q9H853, 8x456216, P48643, P68366, P40227, Q6PEY2, P68363, Q13885, P17987, Q9BUF5, Q92526, Q99832, Q9BQE3, P0DPH7, P49368, P50991, P68371, P50990, Q9NY65, P04350, Q71U36, A6NHL2). Reactome uses a nested structure for complexes, which cannot be fully represented in SBML Level 3 Version 1 core
- ACTB [cytosol] [cytosol]: symbol species_201861; UniProt P60709 ACTB; Reactome R-HSA-201861; Reactome R-MMU-2263470; Reactome R-RNO-201861; Reactome R-CFA-201861; Reactome R-BTA-201861; Reactome R-SSC-201861; Reactome R-DRE-201861. Derived from a Reactome EntityWithAccessionedSequence. This is a protein
- SPHK1 [cytosol] [cytosol]: symbol species_391267; UniProt Q9NYA1 SPHK1; Reactome R-HSA-391267; Reactome R-MMU-391267; Reactome R-RNO-391267; Reactome R-CFA-391267; Reactome R-BTA-391267; Reactome R-SSC-391267; Reactome R-GGA-391267. Derived from a Reactome EntityWithAccessionedSequence. This is a protein
- cofactor A:GTP:beta-tubulin folding intermediate [cytosol] [cytosol]: symbol species_391239; Reactome R-HSA-391239; UniProt Q13509 TUBB3; CHEBI:37565; UniProt Q9BVA1 TUBB2B; UniProt Q13885 TUBB2A; UniProt Q9H4B7 TUBB1; UniProt O75347 TBCA; UniProt P68371 TUBB4B. Derived from a Reactome Complex. Here is Reactomes nested structure for this complex: (Q13509, 37565, Q9BVA1, Q13885, Q9H4B7, O75347, P68371, P04350, Q9BUF5). Reactome uses a nested structure for complexes, which cannot be fully represented in SBML Level 3 Version 1 core
- Cofactor E:GTP-alpha tubulin folding [cytosol] [cytosol]: symbol species_391242; Reactome R-HSA-391242; UniProt Q9H853 TUBA4B; CHEBI:37565; UniProt Q9BQE3 TUBA1C; UniProt Q15813 TBCE; UniProt P0DPH7 TUBA3C; UniProt P68363 TUBA1B; UniProt P68366 TUBA4A. Derived from a Reactome Complex. Here is Reactomes nested structure for this complex: (Q9H853, 37565, Q9BQE3, Q15813, P0DPH7, P68363, P68366, Q9NY65, Q71U36, Q6PEY2, P0DPH8, A6NHL2). Reactome uses a nested structure for complexes, which cannot be fully represented in SBML Level 3 Version 1 core
- Unfolded G-protein beta subunit [cytosol] [cytosol]: symbol species_6814207; Reactome R-HSA-6814207; UniProt O14775 GNB5; UniProt P62873 GNB1; UniProt P16520 GNB3; UniProt P62879 GNB2; UniProt Q9HAV0 GNB4; Reactome R-MMU-6814207; Reactome R-RNO-6814207. Derived from a Reactome DefinedSet. This is a list of alternative entities, any of which can perform the given function
- RGS7,RGS9,(RGS6,RGS11) [plasma membrane] [plasma membrane]: symbol species_8850547; Reactome R-HSA-8850547; UniProt P49758 RGS6; UniProt P49802 RGS7; UniProt O75916 RGS9; UniProt O94810 RGS11; Reactome R-MMU-8850547; Reactome R-RNO-8850547; Reactome R-CFA-8850547. Derived from a Reactome CandidateSet. A list of entities, one or more of which might perform the given function
- GTP-alpha-tubulin folding intermediate [cytosol] [cytosol]: symbol species_391235; Reactome R-HSA-391235; UniProt Q9H853 TUBA4B; CHEBI:37565; UniProt Q9BQE3 TUBA1C; UniProt P0DPH7 TUBA3C; UniProt P68363 TUBA1B; UniProt P68366 TUBA4A; UniProt Q9NY65 TUBA8. Derived from a Reactome Complex. Here is Reactomes nested structure for this complex: (Q9H853, 37565, Q9BQE3, P0DPH7, P68363, P68366, Q9NY65, Q71U36, Q6PEY2, P0DPH8, A6NHL2). Reactome uses a nested structure for complexes, which cannot be fully represented in SBML Level 3 Version 1 core
- Prefoldin-associated actin/tubulin [cytosol] [cytosol]: symbol species_390460; Reactome R-HSA-390460; UniProt Q9UHV9 PFDN2; UniProt Q9BVA1 TUBB2B; UniProt Q13885 TUBB2A; UniProt Q9H4B7 TUBB1; UniProt Q99471 PFDN5; UniProt O15212 PFDN6; UniProt Q9BUF5 TUBB6. Derived from a Reactome Complex. Here is Reactomes nested structure for this complex: (Q9UHV9, Q9BVA1, Q13885, Q9H4B7, Q99471, O15212, Q9BUF5, P0DPH8, P60709, O60925, Q13509, Q9BQE3, P0DPH7, P61758, Q9NQP4, P68371, P68366, P04350, Q71U36). Reactome uses a nested structure for complexes, which cannot be fully represented in SBML Level 3 Version 1 core
- p-S18,S19,S20,S25-PDCL:G-protein beta 1-4 subunit [cytosol] [cytosol]: symbol species_6814420; Reactome R-HSA-6814420; UniProt P62873 GNB1; UniProt P16520 GNB3; UniProt P62879 GNB2; UniProt Q9HAV0 GNB4; UniProt Q13371 PDCL; Reactome R-MMU-6814420; Reactome R-RNO-6814420. Derived from a Reactome Complex. Here is Reactomes nested structure for this complex: (P62873, P16520, P62879, Q9HAV0, Q13371). Reactome uses a nested structure for complexes, which cannot be fully represented in SBML Level 3 Version 1 core
- TBCC [cytosol] [cytosol]: symbol species_379537; UniProt Q15814 TBCC; Reactome R-HSA-379537. Derived from a Reactome EntityWithAccessionedSequence. This is a protein
- CCT/TRiC:ADP:Sphingosine kinase 1 [cytosol] [cytosol]: symbol species_391256; Reactome R-HSA-391256; UniProt Q92526 CCT6B; UniProt Q99832 CCT7; CHEBI:456216; UniProt P49368 CCT3; UniProt Q9NYA1 SPHK1; UniProt P48643 CCT5; UniProt P50991 CCT4. Derived from a Reactome Complex. Here is Reactomes nested structure for this complex: (Q92526, Q99832, 8x456216, P49368, Q9NYA1, P48643, P50991, P17987, P78371, P40227, P50990). Reactome uses a nested structure for complexes, which cannot be fully represented in SBML Level 3 Version 1 core
- CCT/TRiC:ADP [cytosol] [cytosol]: symbol species_390455; Reactome R-HSA-390455; UniProt Q92526 CCT6B; UniProt Q99832 CCT7; CHEBI:456216; UniProt P49368 CCT3; UniProt P48643 CCT5; UniProt P50991 CCT4; UniProt P17987 TCP1. Derived from a Reactome Complex. Here is Reactomes nested structure for this complex: (Q92526, Q99832, 8x456216, P49368, P48643, P50991, P17987, P78371, P40227, P50990). Reactome uses a nested structure for complexes, which cannot be fully represented in SBML Level 3 Version 1 core
- TBCD [cytosol] [cytosol]: symbol species_379540; UniProt Q9BTW9 TBCD; Reactome R-HSA-379540. Derived from a Reactome EntityWithAccessionedSequence. This is a protein
- G-protein gamma subunit [plasma membrane] [plasma membrane]: symbol species_167442; Reactome R-HSA-167442; UniProt P50151 GNG10; UniProt O14610 GNGT2; UniProt P61952 GNG11; UniProt O60262 GNG7; UniProt P63211 GNGT1; UniProt Q9UK08 GNG8; UniProt P50150 GNG4. Derived from a Reactome CandidateSet. A list of entities, one or more of which might perform the given function
- GTP:beta-tubulin folding intermediate [cytosol] [cytosol]: symbol species_391246; Reactome R-HSA-391246; UniProt Q13509 TUBB3; CHEBI:37565; UniProt Q9BVA1 TUBB2B; UniProt Q13885 TUBB2A; UniProt Q9H4B7 TUBB1; UniProt P68371 TUBB4B; UniProt P04350 TUBB4A. Derived from a Reactome Complex. Here is Reactomes nested structure for this complex: (Q13509, 37565, Q9BVA1, Q13885, Q9H4B7, P68371, P04350, Q9BUF5). Reactome uses a nested structure for complexes, which cannot be fully represented in SBML Level 3 Version 1 core
- Pi [cytosol] [cytosol]: symbol species_29372; CHEBI:43474; Reactome R-ALL-29372. Derived from a Reactome SimpleEntity. This is a small compound
- Unfolded G-protein beta subunit:CCT/TRiC:ATP [cytosol] [cytosol]: symbol species_8850545; Reactome R-HSA-8850545; UniProt P17987 TCP1; UniProt P78371 CCT2; UniProt P16520 GNB3; CHEBI:30616; UniProt Q9HAV0 GNB4; UniProt Q92526 CCT6B; UniProt Q99832 CCT7. Derived from a Reactome Complex. Here is Reactomes nested structure for this complex: (P17987, P78371, P16520, 8x30616, Q9HAV0, Q92526, Q99832, P49368, O14775, P48643, P62873, P50991, P40227, P50990, P62879). Reactome uses a nested structure for complexes, which cannot be fully represented in SBML Level 3 Version 1 core